Curated chemical-gene interactions, Comparative Toxicogenomics Database
Organism: Rattus norvegicus

Effects on cell and tissue processes:
- the compound inhibits the reaction [[Botulinum Toxins, Type A results in increased cellular response to molecule of bacterial origin] which results in increased uptake of Botulinum Toxins, Type A], in Embryo, Mammalian, Cerebral Cortex, Neurons, Cells, Cultured (PMID 32088326)

Compound: tetradecyltrimethylammonium (MeSH C009410)
